A compound

[Properties]
* Formula: C5H11O9P
* Exact mass: 246.0141
* Mol weight: 246.11

[Reactions]
* D-Xylono-1,4-lactone 5-phosphate + H2O <=> this compound (R12248, EC 3.1.1.104)

This compound is 5-Phospho-D-xylonate.
KEGG compound C22035

[Cross-references]
* PubChem: 384585095
